# NrdR regulon

Organism: Acinetobacter baumannii AB0057
Source: RegPrecise 3
Regulator type: Transcription factor
Regulation mode: repressor
Size: 3 genes in 1 operons
Method: comparative genomics reconstruction; positions are relative to the first gene's start codon

Regulated operons:
- nrdA-AB57_0793-nrdB. Sites: ATCCCGTATCTTGTGT at -133 (score 5.2); CTACTAAGTCTTGTGT at -101 (score 4.9). Genes: nrdA (AB57_0794): Ribonucleotide reductase of class Ia (aerobic), alpha subunit (EC 1.17.4.1); AB57_0793: hypothetical protein; nrdB (AB57_0792): Ribonucleotide reductase of class Ia (aerobic), beta subunit (EC 1.17.4.1).

Biological process: Deoxyribonucleotide biosynthesis
Effector: Deoxyribonucleotides
Regulator family: NrdR
Regulator locus tag: AB57_0311
Regulog: NrdR - Moraxellaceae
